Organism: Homo sapiens

Regulation collected from pathway and interaction resources:
- GP1BA (Platelet glycoprotein Ib alpha chain) activates [this gene product] [BioGRID, HINT, HPRD, IntAct, Lit-BM-17, SPIKE, Wang; PMID 12183630, 2690940, 7690774, 15039442, 15665869, 24391089, 12087105, 6336654, 17145710]
- ADAMTS13 (A disintegrin and metalloproteinase with thrombospondin motifs 13) inhibits (majority of sources) or activates [this gene product] [DIP, HINT, HPRD, InnateDB, IntAct, KEGG, Lit-BM-17, SIGNOR, SPIKE, Wang; PMID 18492805, 16221672, 18577516, 25512528, 12775718, 15824096, 23020315, 17145710]
- F8 (Coagulation factor VIII) activates [this gene product] [DIP, HINT, HPRD, IntAct, Lit-BM-17, Wang; PMID 18492805, 27749002, 33569592, 9218428, 3134349]
- FURIN (Furin) activates [this gene product] [HPRD, SIGNOR; PMID 1571548, 8218226]
- FAM20C (Extracellular serine/threonine protein kinase FAM20C) activates [this gene product] [PhosphoSite, SIGNOR; PMID 30864273]
- FGG (Fibrinogen gamma chain) inhibits [this gene product] [SIGNOR; PMID 2243140]
- GZMB (Granzyme B) activates [this gene product] [InnateDB, Wang; PMID 18577516]
- PCSK6 (Proprotein convertase subtilisin/kexin type 6) activates [this gene product] [SIGNOR; PMID 8218226]
- Signalling regulators without a cited paper, each activates [this gene product]: F2, IL6, MAPK3, PITRM1, PRTN3, TNF, VEGFA [Wang]
- ERG (Transcriptional regulator ERG) induces transcription of [this gene product] [ARACNe-GTEx, ExTRI, NTNU.Curated, RegNetwork, SIGNOR, TRED, TRRUST, DoRothEA confidence A; PMID 19359602, 20980682, 22235125, 9444957]
- NFIC (Nuclear factor 1 C-type) induces transcription of [this gene product] [ExTRI, RegNetwork, TRED, TRRUST, DoRothEA confidence A; PMID 11895773, 20431063]
- NFKB1 (Nuclear factor NF-kappa-B p105 subunit) induces transcription of [this gene product] [DoRothEA-A, HTRI, HTRIdb, RegNetwork, TRED, TRRUST, DoRothEA confidence A; PMID 10361125, 10848823]
- POU2F1 (POU domain, class 2, transcription factor 1) activates (majority of sources) or inhibits [this gene product] [DoRothEA-A, HTRI, HTRIdb, RegNetwork, TRED, TRRUST, DoRothEA confidence A; PMID 7507210, 9694713]
- YY1 (Transcriptional repressor protein YY1) induces transcription of [this gene product] [ExTRI, NTNU.Curated, TRRUST, DoRothEA confidence D; PMID 11522021, 23580145]
- AR (Androgen receptor) regulates transcription of [this gene product] [HTRIdb; PMID 20610535]
- BMAL1 (Basic helix-loop-helix ARNT-like protein 1) represses transcription of [this gene product] [ExTRI, GEREDB, SIGNOR; PMID 20658528]
- BMAL1+CLOCK complex represses transcription of [this gene product] [SIGNOR; PMID 20658528]
- ETS1 (Protein C-ets-1) induces transcription of [this gene product] [ARACNe-GTEx, DoRothEA-A, HTRI, HTRIdb, PAZAR, ReMap, RegNetwork, SIGNOR, TFactS, TRED, TRRD, TRRUST, DoRothEA confidence A; PMID 9444957]
- ETS2 (Protein C-ets-2) induces transcription of [this gene product] [RegNetwork, TRED, TRRUST, DoRothEA confidence A; PMID 9444957]
- FOXP3 (Forkhead box protein P3) regulates transcription of [this gene product] [HTRIdb; PMID 20554955]
- GATA6 (Transcription factor GATA-6) induces transcription of [this gene product] [ExTRI, NTNU.Curated, TRRUST, DoRothEA confidence D; PMID 12511565]
- NFIL3 (Nuclear factor interleukin-3-regulated protein) induces transcription of [this gene product] [ExTRI, TRRUST, DoRothEA confidence D; PMID 15498853]
- RELA (Transcription factor p65) induces transcription of [this gene product] [TRRUST, DoRothEA confidence D; PMID 10848823]
- Transcription factors without a cited paper, each induces transcription of [this gene product]: GATA2 [ARACNe-GTEx, PAZAR, TFactS, DoRothEA confidence D]
- Small molecules without a cited paper, each acts on [this gene product]: 2733335, 5426, 5746, 5865, 5978 [CancerDrugsDB]
- Phosphorylation at Ser1517 by FAM20C [PhosphoSite]
- Phosphorylation at Ser1613 by FAM20C [PhosphoSite]
- Binding partners, no direction known: MAP3K3 [SPIKE; PMID 20936779]; [this gene product] [DIP, HINT, HPRD, IntAct; PMID 17895385, 18182488, 18492805, 19470641, 21750539, 21857647, 22440751, 24391089, 30642920, 35148377, 35169124, 35377815, 35776905, 36179246, 9312128, 9331419, 9553097, 12121649]

Intercellular roles and location: ecm, extracellular, intracellular, ligand, secreted

Target: VWF
Identifier: P04275
Protein name: von Willebrand factor